A KEGG ortholog group

## Pathways
C-type lectin receptor signaling pathway (map04625)

## Functional classification
KEGG Orthology (KO) > Brite Hierarchies > Protein families: signaling and cellular processes > Pattern recognition receptors
KEGG Orthology (KO) > Brite Hierarchies > Protein families: signaling and cellular processes > Cell adhesion molecules
KEGG Orthology (KO) > Brite Hierarchies > Protein families: signaling and cellular processes > Lectins
Pattern recognition receptors > Membrane-bound pattern recognition receptors > C-type lectin receptors
Cell adhesion molecules > Lectins > Selectins and C-type lectins
Lectins > C-Type lectins > NK cell receptors

Name of this ortholog: C-type lectin domain family 1 member B
KEGG ortholog K10070
Symbol: CLEC1B

## Genes in model organisms
Homo sapiens (human): CLEC1B
Mus musculus (house mouse): Clec1b
Rattus norvegicus (rat): Clec1b

## References
Colonna M et al. Molecular characterization of two novel C-type lectin-like receptors, one of which is selectively expressed in human dendritic cells.
